MNXR174863: ATP phosphohydrolase (disaccharide-importing)

Reaction: beta-D-glucosaminyl-(1->4)-D-glucosamine (MNXM13289) [side 1] + H(+) (MNXM1) [side 1] + ADP (MNXM40333) [side 1] + phosphate (MNXM9) [side 1] = beta-D-glucosaminyl-(1->4)-D-glucosamine (MNXM13289) [side 2] + ATP (MNXM3) [side 1] + H2O (WATER) [side 1]
Mass and charge balanced. Transport between compartments.
Compounds:
- beta-D-glucosaminyl-(1->4)-D-glucosamine (MNXM13289; chebi:50675), C12H24N2O9, charge 0, SMILES N[C@H]1[C@H](O[C@H]2[C@H](O)[C@@H](N)C(O)O[C@@H]2CO)O[C@H](CO)[C@@H](O)[C@@H]1O
- H(+) (MNXM1; mnx:PROTON), H, charge 1, SMILES [H+]
- ADP (MNXM40333; chebi:456216), C10H12N5O10P2, charge -3, SMILES NC1=NC=NC2=C1N=CN2[C@@H]1O[C@H](COP(=O)([O-])OP(=O)([O-])[O-])[C@@H](O)[C@H]1O
- phosphate (MNXM9; chebi:43474), HO4P, charge -2, SMILES [H]OP(=O)([O-])[O-]
- ATP (MNXM3; chebi:30616), C10H12N5O13P3, charge -4, SMILES NC1=NC=NC2=C1N=CN2[C@@H]1O[C@H](COP(=O)([O-])OP(=O)([O-])OP(=O)([O-])[O-])[C@@H](O)[C@H]1O
- H2O (WATER; mnx:WATER), H2O, charge 0, SMILES [H]O[H]
EC numbers: 3.6.3.18 (Transferred entry: 7.5.2.2)

The same reaction in each source database:
- ModelSEED rxn18544 (ATP phosphohydrolase (disaccharide-importing); 3.6.3.18-RXN.ce.metaexp.CPD-13545_CPD-13545; oligosaccharide-transporting ATPase): H2O [inside] + ATP [inside] + 2-amino-4-O-(2-amino-2-deoxy-beta-D-glucopyranosyl)-2-deoxy-beta-D-glucopyranose [outside] = ADP [inside] + Phosphate [inside] + H+ [inside] + 2-amino-4-O-(2-amino-2-deoxy-beta-D-glucopyranosyl)-2-deoxy-beta-D-glucopyranose [inside]
